Post-enediyne PKS tailoring steps for TNM A (1) biosynthesis in S
Comparative Studies of the Biosynthetic Gene Clusters for Anthraquinone-Fused Enediynes Shedding Light into the Tailoring Steps of Tiancimycin Biosynthesis. Xiaohui Yan, et al. Org Lett. 2018 Sep 21;20(18):5918-5921. PMC6204227, F4

Post-enediyne PKS tailoring steps for TNM A (1) biosynthesis in S. sp. CB03234 enabled the formulation of a unified biosynthetic pathway for all members of the family of anthraquinone-fused enediynes, DYN (4) in M. chersina, TNM (1), UCM (2) in S. uncialis, and YPM (3) in M. yangpuensis, featuring 26 as a key common intermediate. Groups transformed in each of the tailoring steps are highlighted in red. Intermediates in brackets are not isolated. Dashed arrows indicate shunt metabolites isolated.
